Pathway figure: Shear Stress in Autophagy and Its Possible Mechanisms in the Process of Atherosclerosis
Paper: Shear Stress in Autophagy and Its Possible Mechanisms in the Process of Atherosclerosis. Feng-Xia Guo, et al. DNA Cell Biol. 2017 May 1;36(5):335-346. PMC5421515, F3
Automatic matches of the figure's words to Homo sapiens gene names (unchecked): SMAD5, SMAD1, LSS, FOXO3, TIGAR, MTOR, BNIP3, ULK1

Caption: Shear stress and autophagy. OSS mediates LC3-II to LC3-I ratios to promote autophagosome biogenesis and p62/SQSTM1 accumulation. Shear-induced autophagy is mediated by BMPRs and BMPR-specific Smad1/5 in a pathway that is independent of BMPs. LSS-induced autophagy is regulated by p38 MAPK. The BMPR/Smad1/5/p38 MAPK cascade modulates expression of LC3B-II proteins. LSS increases phosphorylation of AMPK. Activated AMPK may inhibit mTOR. In addition, AMPK can be activated by LSS via a pathway that is independent of PECAM-1 and distinct from that resulting in AKT activation. Meanwhile, AKT-mediated phosphorylation of BECN1 enhances its interactions with 14-3-3 and vimentin intermediate filament proteins. Akt suppression of autophagy can also be mediated by mTOR activation, which inhibits the autophagy-initiating ULK1 kinase complex. LOX-1 plays an important role in LSS-induced autophagy via ROS production. ROS regulates autophagy via various signaling pathways, including ROS–FOXO3–LC3/BNIP3–autophagy, ROS–NRF2–P62–autophagy, ROS–HIF1–BNIP3/NIX–autophagy, ROS–TIGAR–autophagy, as well as regulation mainly by inhibition of Atg4 activity. NO impairs autophagy by inhibiting the activity of the S-nitrosylation substrates JNK1 and IKK-β. Inhibition of JNK1 by NO reduces Bcl-2 phosphorylation and increases Bcl-2/BECN1 interactions, thereby disrupting Vps34/BECN1 complex formation. Additionally, NO inhibits IKK-β and reduces AMPK phosphorylation, leading to mTORC1 activation. OSS, oscillating shear stress; BMPR, bone morphogenetic protein receptor; IKK-β, inhibits of nuclear factor kappa-B kinase subunit beta.
